perifosine
Mus musculus, Comparative Toxicogenomics Database, MeSH C105905

Interactions in context:
- [perifosine co-treated with temsirolimus] results in decreased activity of AKT1 protein (PMID 21267448)
- perifosine inhibits the reaction [cyanoginosin LR results in increased phosphorylation of FOXO1 protein] (PMID 33078829)
- [perifosine co-treated with temsirolimus] results in decreased activity of MTOR protein (PMID 21267448)

Effects on cell and tissue processes:
- [perifosine co-treated with temsirolimus] results in increased cell death, in Neuroglia (PMID 21267448)
- [perifosine co-treated with temsirolimus] results in decreased cell population proliferation, in Neuroglia (PMID 21267448)
